Organism: Mycolicibacterium vanbaalenii (strain DSM 7251 / JCM 13017 / BCRC 16820 / KCTC 9966 / NRRL B-24157 / PYR-1) (Mycobacterium vanbaalenii)

Sub-pathway: N(2)-acetyl-L-ornithine from L-glutamate
Step 2 of 4: Acetylglutamate kinase, gene argB (Mvan_3312), UniProt A1TAB0, EC 2.7.2.8
  N-acetyl-L-glutamate + ATP = N-acetyl-L-glutamyl 5-phosphate + ADP [RHEA:14629]
  Location: Cytoplasm
  Function: Catalyzes the ATP-dependent phosphorylation of N-acetyl-L-glutamate.
  Evidence for the pathway: by sequence model

Sub-pathway: carbamoyl phosphate from bicarbonate
Step 1 of 1: Carbamoyl phosphate synthase large chain, gene carB (Mvan_2664), UniProt A1T8H1, EC 6.3.4.16, 6.3.5.5
  hydrogencarbonate + L-glutamine + 2 ATP + H2O = carbamoyl phosphate + L-glutamate + 2 ADP + phosphate + 2 H(+) [RHEA:18633]
  hydrogencarbonate + NH4(+) + 2 ATP = carbamoyl phosphate + 2 ADP + phosphate + 2 H(+) [RHEA:18029]
  Cofactors: Mg(2+), Mn(2+)
  Function: Large subunit of the glutamine-dependent carbamoyl phosphate synthetase (CPSase). CPSase catalyzes the formation of carbamoyl phosphate from the ammonia moiety of glutamine, carbonate, and phosphate donated by ATP, constituting the first step of 2 biosynthetic pathways, one leading to arginine and/or urea and the other to pyrimidine nucleotides. The large subunit (synthetase) binds the substrates ammonia (free or transferred from glutamine from the small subunit), hydrogencarbonate and ATP and carries out an ATP-coupled ligase reaction, activating hydrogencarbonate by forming carboxy phosphate which reacts with ammonia to form carbamoyl phosphate.
  Evidence for the pathway: by sequence model

Sub-pathway: L-arginine from L-ornithine and carbamoyl phosphate
Step 2 of 3: Argininosuccinate synthase, gene argG (Mvan_3308), UniProt A1TAA6, EC 6.3.4.5
  L-citrulline + L-aspartate + ATP = 2-(N(omega)-L-arginino)succinate + AMP + diphosphate + H(+) [RHEA:10932]
  Location: Cytoplasm
  Evidence for the pathway: by sequence model
Step 3 of 3: Argininosuccinate lyase, gene argH (Mvan_3307), UniProt A1TAA5, EC 4.3.2.1
  2-(N(omega)-L-arginino)succinate = fumarate + L-arginine [RHEA:24020]
  Location: Cytoplasm
  Evidence for the pathway: by sequence model

Pathway: L-arginine biosynthesis (amino-acid biosynthesis) in Mycolicibacterium vanbaalenii (strain DSM 7251 / JCM 13017 / BCRC 16820 / KCTC 9966 / NRRL B-24157 / PYR-1) (Mycobacterium vanbaalenii).
